The PI4P/PS Counter Transporter (P/P-CT) Family (TC 2.D.1)
==========================================================

Transporter Classification Database family. Class 2: Electrochemical Potential-driven Transporters; subclass 2.D: .

Lipid transfer between cell membrane bilayers at contacts between the endoplasmic reticulum (ER) and other membranes help to maintain membrane lipid homeostasis. Two similar ER integral membrane proteins, oxysterol-binding protein (OSBP)-related protein 5 (ORP5) and ORP8, tethered the ER to the plasma membrane (PM) via the interaction of their pleckstrin homology domains with phosphatidylinositol 4-phosphate (PI4P) in this membrane. Their OSBP-related domains (ORDs) harbored either PI4P or phosphatidylserine (PS) and exchanged these lipids between bilayers. Gain- and loss-of-function experiments showed that ORP5 and ORP8 could mediate PI4P/PS countertransport between the ER and the PM, thus delivering PI4P to the ER-localized PI4P phosphatase Sac1 for degradation and PS from the ER to the PM. This exchange helps to control plasma membrane PI4P levels and selectively enrich PS in the PM (Chung et al. 2015). In eukaryotic cells, PS is synthesized in the ER but is highly enriched in the PM where it contributes negative charge and specific recruitment of signaling proteins. This distribution relies on transport mechanisms involving the yeast PS transporter Osh6p extracting phosphatidylinositol 4-phosphate (PI4P) and exchanging PS for PI4P between the two membranes. The crystal structure of Osh6p:PI4P complex has been solved (Moser von Filseck et al. 2015).and the transport of PS by Osh6p depends on PI4P recognition in vivo. The PI4P-phosphatase Sac1p, maintains a PI4P gradient at the ER/PM interface, to drive PS transport. Thus, PS transport by oxysterol-binding protein-related protein (ORP)/oxysterol-binding homology (Osh) proteins is fueled by PI4P metabolism through PS/PI4P exchange cycles.